# klf1 regulon

Organism: Schizosaccharomyces pombe
Source: Gene Ontology annotations (PomBase)

Targets (7):
- mmf2 (SPAC1039.10), Pmf1-like isoleucine synthesis protein mmf2: target of RNA polymerase II cis-regulatory region sequence-specific DNA binding, high-throughput direct assay, PMID 40015273
- atg12 (SPAC1783.06c), autophagy-associated ubiquitin-like modifier Atg12: target of RNA polymerase II cis-regulatory region sequence-specific DNA binding, high-throughput direct assay, PMID 40015273
- pub3 (SPBC16E9.11c), HECT-type ubiquitin-protein ligase Pub3: target of RNA polymerase II cis-regulatory region sequence-specific DNA binding, high-throughput direct assay, PMID 40015273
- aha1 (SPBC1711.08), chaperone activator Aha1: target of RNA polymerase II cis-regulatory region sequence-specific DNA binding, high-throughput direct assay, PMID 40015273
- fil1 (SPCC1393.08), zf-GATA type transcription factor: target of RNA polymerase II cis-regulatory region sequence-specific DNA binding, high-throughput direct assay, PMID 40015273
- SPOM_SPNCRNA.1087 (SPNCRNA.1087), ncRNA: target of RNA polymerase II cis-regulatory region sequence-specific DNA binding, high-throughput direct assay, PMID 40015273
- SPOM_SPNCRNA.1477 (SPNCRNA.1477), ncRNA: target of RNA polymerase II cis-regulatory region sequence-specific DNA binding, high-throughput direct assay, PMID 40015273

Regulator gene: SPAC1039.05c, DNA-binding transcription factor, zf-fungal binuclear cluster type Klf1
